ModelSEED biochemistry: compounds

cyclopropyl cyanide (cpd32916): formula C4H5N, charge 0, mass 67.09; SMILES N#CC1CC1; InChIKey AUQDITHEDVOTCU-UHFFFAOYSA-N; MetaCyc CPD-15584
epi-aszonalenin A (cpd32918): formula C25H25N3O3, charge 0, mass 415.491; SMILES C=CC(C)(C)[C@]12C[C@H]3C(=O)Nc4ccccc4C(=O)N3C1N(C(C)=O)c1ccccc12; InChIKey TXNJQKDZOVFCAQ-XTBBCBASSA-N; MetaCyc CPD-18325
virginiamycin S1 (cpd32919): formula C43H49N7O10, charge 0, mass 823.901; SMILES CC[C@H]1NC(=O)[C@@H](NC(=O)c2ncccc2O)[C@@H](C)OC(=O)[C@H](c2ccccc2)NC(=O)[C@@H]2CC(=O)CCN2C(=O)[C@H](Cc2ccccc2)N(C)C(=O)[C@@H]2CCCN2C1=O; InChIKey FEPMHVLSLDOMQC-IYPFLVAKSA-N; MetaCyc CPD-19910
sisomicin (cpd32920): formula C19H42N5O7, charge 5, mass 452.57; SMILES C[NH2+][C@@H]1[C@@H](O)[C@H](O[C@@H]2[C@@H](O)[C@H](O[C@H]3OC(C[NH3+])=CC[C@H]3[NH3+])[C@@H]([NH3+])C[C@H]2[NH3+])OC[C@]1(C)O; InChIKey URWAJWIAIPFPJE-RPMBBHDKSA-S; synonyms sisomycin; MetaCyc CPD-15230; reaction: GTP + sisomicin <=> GDP + H+ + sisomicin 2''-phosphate (rxn45517)
(2E)-1-[2-hydroxy-4,6-dimethoxy-3-(3-methylbut-2-en-1-yl)phenyl]-3-(4-hydroxyphenyl)prop-2-en-1-one (cpd32921): formula C22H24O5, charge 0, mass 367.421; SMILES COc1ccc(/C=C/C(=O)c2c(OC)cc(O)c(CC=C(C)C)c2O)cc1; InChIKey HOOCUUOYPZNVKX-XYOKQWHBSA-N; synonyms 2',4-dihydroxy-4',6'-dimethoxy-3-prenylchalcone; 3-hydroxy-5-methoxy-6-[(2E)-3-(4-methoxyphenyl)prop-2-enoyl]-2-(3-methylbut-2-en-1-yl)phenolate; 4-O-methylxanthohumol; MetaCyc CPD-19810; ChEBI 139273; reaction: S-Adenosyl-L-methionine + Xanthohumol <=> S-Adenosyl-homocysteine + H+ + (2E)-1-[2-hydroxy-4,6-dimethoxy-3-(3-methylbut-2-en-1-yl)phenyl]-3-(4-hydroxyphenyl)prop-2-en-1-one (rxn42157)
(15E)-phycobiliviolin (cpd32922): formula C33H36N4O6, charge -2, mass 584.671; SMILES C=CC1=C(C)C(=O)N[C@H]1Cc1[nH]c(/C=C2N=C(/C=C3/NC(=O)C(CC)=C3C)C(C)=C\2CCC(=O)[O-])c(CCC(=O)[O-])c1C; InChIKey TXDMUDAXGMSXPS-STWNLGFLSA-L; synonyms (15E)-phycoviolobilin; MetaCyc CPD-17226
[pks-acp]-group (cpd32923): synonyms [polyketide synthase acyl-carrier protein]-group; [polyketide synthase] group; polyketide synthase; MetaCyc PKS-ACP-GROUP
1,2-bis(2-hydroxyethoxy)ethane (cpd32925): formula C6H14O4, charge 0, mass 150.174; SMILES OCCOCCOCCO; InChIKey ZIBGPFATKBEMQZ-UHFFFAOYSA-N; synonyms 2,2'-[ethane-1,2-diylbis(oxy)]diethanol; triethylene glycol; MetaCyc CPD-20409
demethyloleuropein (cpd32926): formula C24H29O13, charge -1, mass 525.485; SMILES C/C=C1/[C@@H](O[C@@H]2O[C@H](CO)[C@@H](O)[C@H](O)[C@H]2O)OC=C(C(=O)[O-])[C@H]1CC(=O)OCCc1ccc(O)c(O)c1; InChIKey HKVGJQVJNQRJPO-LUUYZZSISA-M; MetaCyc CPD-20221
1-(7-aminoheptyl)guanidine (cpd32927): formula C8H22N4, charge 2, mass 174.289; SMILES NC(=[NH2+])NCCCCCCC[NH3+]; InChIKey YAOAMZOGXBMLFQ-UHFFFAOYSA-P; synonyms 2-(7-aminoheptyl)guanidine; N-guanyl-1,7-diaminoheptane; N1-guanyl-1,7-diaminoheptane; MetaCyc CPD-16884
1-(3,4-dimethoxyphenyl)-2-(2-methoxyphenoxy)propane-1,3-diol (cpd32928): formula C18H22O6, charge 0, mass 334.368; SMILES COc1ccc(C(O)C(CO)Oc2ccccc2OC)cc1OC; InChIKey IEWUCQVFAWBYOC-UHFFFAOYSA-N; MetaCyc CPD-18522; ChEBI 86963; reaction: H2O2 + 1-(3,4-dimethoxyphenyl)-2-(2-methoxyphenoxy)propane-1,3-diol => H2O + Glycolaldehyde + Guaiacol + Veratraldehyde (rxn44167)
beta-D-talose (cpd32929): formula C6H12O6, charge 0, mass 180.157; SMILES OC[C@H]1O[C@@H](O)[C@@H](O)[C@@H](O)[C@H]1O; InChIKey WQZGKKKJIJFFOK-QBFJYBIGSA-N; synonyms beta-D-talopyranose; MetaCyc CPD-15759
TRF (cpd32930): formula C16H22N6O4, charge 0, mass 362.388; SMILES NC(=O)C1CCCN1C(=O)[C@H](Cc1cnc[nH]1)NC(=O)[C@@H]1CCC(=O)N1; InChIKey XNSAINXGIQZQOO-NDQFZYFBSA-N; synonyms pyroglutamyl-histidyl-prolylamide; thyroliberin; thyrotropin releasing hormone; thyrotropin-releasing factor; MetaCyc CPD-20640; reaction: H2O + H+ + TRF <=> 5-Oxoproline + L-histidyl-L-prolylamide (rxn46453)
doripenem (cpd32931): formula C15H24N4O6S2, charge 0, mass 420.498; SMILES C[C@@H](O)[C@H]1C(=O)N2C(C(=O)[O-])=C(S[C@@H]3C[NH2+][C@H](CNS(N)(=O)=O)C3)[C@H](C)[C@H]12; InChIKey AVAACINZEOAHHE-VFZPANTDSA-N; MetaCyc CPD0-2600
3-oxoolean-18-en-28-oic acid (cpd32932): formula C30H45O3, charge -1, mass 453.684; SMILES CC1(C)C=C2[C@H]3CC[C@@H]4[C@@]5(C)CCC(=O)C(C)(C)[C@@H]5CC[C@@]4(C)[C@]3(C)CC[C@@]2(C(=O)[O-])CC1; InChIKey UMYJVVZWBKIXQQ-QALSDZMNSA-M; synonyms moronate; moronic acid; MetaCyc CPD-14643
protoasukamycin (cpd32933): formula C31H33N2O5, charge -1, mass 514.62; SMILES O=C(/C=C/C=C/C=C/c1ccc(O)c(NC(=O)/C=C/C=C/C=C/C2CCCCC2)c1)NC1=C([O-])CCC1=O; InChIKey VBCLNKLOMFDNGC-JMAMMSEDSA-M; synonyms (2E,4E,6E)-7-cyclohexyl-N-(2-hydroxy-5-{(1E,3E,5E)-7-[(2-hydroxy-5-oxocyclopent-1-en-1-yl)amino]-7-oxohepta-1,3,5-trien-1-yl}phenyl)hepta-2,4,6-trienamide; MetaCyc CPD-18765; ChEBI 90901; reaction: NADH + O2 + H+ + protoasukamycin => H2O + NAD + 4-hydroxyprotoasukamycin (rxn46399)
5,6-dihydroxy-5-methyldihydropyrimidine-2,4(1H,3H)-dione (cpd32934): formula C5H8N2O4, charge 0, mass 160.129; SMILES CC1(O)C(=O)NC(=O)NC1O; InChIKey GUKSGXOLJNWRLZ-UHFFFAOYSA-N; synonyms thymine glycol; MetaCyc CPD-18012; reaction: H2O + a thymine glycol in DNA <=> H+ + 3-terminal-unsaturated-sugars + 5-Phospho-DNA + 5,6-dihydroxy-5-methyldihydropyrimidine-2,4(1H,3H)-dione (rxn57484)
welwitindolinone B isothiocyanate (cpd32936): formula C21H21ClN2O2S, charge 0, mass 400.922; SMILES C=C[C@]1(C)[C@H](Cl)C[C@H]2C(=O)[C@]1(N=C=S)c1cccc3c1[C@H](C(=O)N3)C2(C)C; InChIKey VLJMTNLRJHJRGI-VCOCTOFQSA-N; MetaCyc CPD-20810; reaction: S-Adenosyl-L-methionine + welwitindolinone B isothiocyanate <=> S-Adenosyl-homocysteine + H+ + N-methylwelwitindolinone B isothiocyanate (rxn46415)
iso-heptanoylholothin (cpd32937): formula C12H16N2O2S2, charge 0, mass 284.391; SMILES CC(C)CCCC(=O)Nc1c2sscc-2[nH]c1=O; InChIKey ZHGZIFCTZVOLMX-UHFFFAOYSA-N; synonyms xenorhabdin II; MetaCyc CPD-17943
ambiguine I (cpd32939): formula C26H30N2O2, charge 0, mass 402.535; SMILES [C-]#[N+][C@]12C3OC3C(C)(C)c3[nH]c4cccc5c4c3[C@]1(O)[C@H](CC[C@]2(C)C=C)C5(C)C; InChIKey RVIIZRJMWFSNER-RLGATVNNSA-N; MetaCyc CPD-20776; reaction: O2 + 2-Oxoglutarate + H+ + Cl- + ambiguine I => H2O + CO2 + Succinate + ambiguine E (rxn46830)
1,3,5,7-tetrahydropurine-2,6,8-trione (cpd32941): formula C5H4N4O3, charge 0, mass 168.112; SMILES O=c1[nH]c(=O)c2[nH]c(=O)[nH]c2[nH]1; InChIKey LEHOTFFKMJEONL-UHFFFAOYSA-N; synonyms isourate; MetaCyc CPD-19117
1,3,8-tribromo-6-methoxyoxanthrene (cpd32943): formula C13H7Br3O3, charge 0, mass 450.908; SMILES COc1cc(Br)cc2c1Oc1cc(Br)cc(Br)c1O2; InChIKey ISKZNWAHDOTSGW-UHFFFAOYSA-N; MetaCyc CPD-20565
trans-1,4-diaminocyclohexane (cpd32944): formula C6H16N2, charge 2, mass 116.206; SMILES [NH3+][C@H]1CC[C@H]([NH3+])CC1; InChIKey VKIRRGRTJUUZHS-IZLXSQMJSA-P; MetaCyc CPD-19537
4-bromodiphenyl ether (cpd32945): formula C12H9BrO, charge 0, mass 249.106; SMILES Brc1cccc(Oc2ccccc2)c1; InChIKey AHDAKFFMKLQPTD-UHFFFAOYSA-N; MetaCyc CPD-18743; reaction: NADH + O2 + H+ + 4-bromodiphenyl ether => NAD + 4-bromo-2,3-dihydrodiol-diphenyl ether (rxn40488)
indolmycin B (cpd32948): formula C18H20N4O4, charge 0, mass 356.38; SMILES C[C@H](c1c[nH]c2ccccc12)C1O/C(=N\C=C\C[C@H]([NH3+])C(=O)[O-])NC1=O; InChIKey GGLQZFFIKIHKDX-TWDAYZHJSA-N; MetaCyc CPD-18940; reaction: NH3 + indolmycin B => (2R,4E)-2-amino-5-({[(2S,3R)-2-hydroxy-3-(1H-indol-3-yl)butanamido]methanimidoyl}amino)pent-4-enoate (rxn42151)
9,10-epoxy-18-hydroxystearoyl-CoA (cpd32952): formula C39H64N7O19P3S, charge -4, mass 1059.951; SMILES CC(C)(COP(=O)([O-])OP(=O)([O-])OC[C@H]1O[C@@H](n2cnc3c(N)ncnc32)[C@H](O)[C@@H]1OP(=O)([O-])[O-])[C@@H](O)C(=O)NCCC(=O)NCCSC(=O)CCCCCCCC1OC1CCCCCCCCO; InChIKey CVWDAEJIOIJLLG-DSQVJIAFSA-J; synonyms 9R,10S-epoxy-18-hydroxystearoyl-CoA; MetaCyc CPD-17630
(R)-2-hydroxybutanoyl-CoA (cpd32954): formula C25H38N7O18P3S, charge -4, mass 849.593; SMILES CC[C@@H](O)C(=O)SCCNC(=O)CCNC(=O)[C@H](O)C(C)(C)COP(=O)([O-])OP(=O)([O-])OC[C@H]1O[C@@H](n2cnc3c(N)ncnc32)[C@H](O)[C@@H]1OP(=O)([O-])[O-]; InChIKey AIYBLGFBHQLGMH-XGVFZYDCSA-J; MetaCyc CPD-15376
6-deoxy-alpha-D-allose (cpd32957): formula C6H12O5, charge 0, mass 164.158; SMILES C[C@H]1O[C@H](O)[C@H](O)[C@H](O)[C@@H]1O; InChIKey SHZGCJCMOBCMKK-UKFBFLRUSA-N; MetaCyc CPD-15941
1-naphthoyl-CoA (cpd32960): formula C32H38N7O17P3S, charge -4, mass 917.67; SMILES CC(C)(COP(=O)([O-])OP(=O)([O-])OC[C@H]1O[C@@H](n2cnc3c(N)ncnc32)[C@H](O)[C@@H]1OP(=O)([O-])[O-])[C@@H](O)C(=O)NCCC(=O)NCCSC(=O)c1cccc2ccccc12; InChIKey YSFVPEZEGAABHF-YGFBVEKBSA-J; MetaCyc CPD-15899
nogalamycin (cpd32961): formula C39H50NO13, charge 1, mass 740.823; SMILES COC(=O)[C@@H]1c2cc3c(c(O)c2[C@@H](O[C@@H]2O[C@@H](C)[C@H](OC)[C@@](C)(O)[C@H]2OC)C[C@]1(C)O)C(=O)c1c(O)cc2c(c1C3=O)C[C@H]1C[C@H]([NH+](C)C)C[C@]2(C)O1; InChIKey MAZYQGHSTXUZJF-ZBRHGPMOSA-O; MetaCyc CPD-15795
4-nitrophenyl-beta-D-mannopyranoside (cpd32962): formula C12H15NO8, charge 0, mass 301.252; SMILES O=[N+]([O-])c1ccc(O[C@@H]2O[C@H](CO)[C@@H](O)[C@H](O)[C@@H]2O)cc1; InChIKey IFBHRQDFSNCLOZ-LDMBFOFVSA-N; synonyms p-nitrophenyl-beta-D-mannopyranoside; MetaCyc CPD-20480
5-methylbenzimidazolyl cyanolcobamide (cpd32963): formula C62H86CoN14O14P, charge 0, mass 1341.35; SMILES CC1=C2[N]3[C@@H]4[C@H](CC(N)=O)[C@@]2(C)CCC(=O)NC[C@@H](C)OP(=O)([O-])O[C@H]2[C@@H](O)[C@H](O[C@@H]2CO)n2c[n+](c5cc(C)ccc52)[Co-3]325([C]#N)[N+]3=C1[C@@H](CCC(N)=O)C(C)(C)C3=CC1=[N+]2C(=C(C)C2=[N+]5[C@]4(C)[C@@](C)(CC(N)=O)[C@@H]2CCC(N)=O)[C@@](C)(CC(N)=O)[C@@H]1CCC(N)=O; InChIKey SHDJFWRTIVLOAD-CEHJMQLYSA-L; synonyms Coalpha-[alpha-(5-methylbenzimidazolyl)]-Cobeta-cyanocobamide; MetaCyc CPD-20881
an unknown oxygen source (cpd32965): formula O, mass 15.999; MetaCyc CPD-15815; reaction: Coclaurine + an unknown oxygen source <=> 6-O-Methylnorlaudanosoline (rxn40788)
(-)-epicatechin-3'-O-glucoside (cpd32966): formula C21H24O11, charge 0, mass 452.414; SMILES OC[C@H]1O[C@@H](Oc2cc([C@H]3Oc4cc(O)cc(O)c4C[C@H]3O)ccc2O)[C@H](O)[C@@H](O)[C@@H]1O; InChIKey ZZTOVZGFHZQEAT-NJOLZHPTSA-N; MetaCyc CPD-19110; reaction: UDP-glucose + (-)-Epicatechin => UDP + H+ + (-)-epicatechin-3'-O-glucoside (rxn47160)
alpha-L-rhodosamine (cpd32968): formula C8H18NO3, charge 1, mass 176.235; SMILES C[C@@H]1O[C@H](O)C[C@H]([NH+](C)C)[C@@H]1O; InChIKey DGZXFJBRHFOJBC-DKXJUACHSA-O; MetaCyc CPD-15763
5R)-2,5,6,7-tetrahydro-1,4-thiazepine-3,5-dicarboxylic acid (cpd32969): formula C7H7NO4S, charge -2, mass 201.197; SMILES O=C([O-])C1=N[C@@H](C(=O)[O-])CCSC1; InChIKey XJUQJVUYGRTQGI-SCSAIBSYSA-L; synonyms cystathionine ketimine; MetaCyc CPD-16729
9-Oxo-9H-fluorene-1-carboxylic acid (cpd32970): formula C14H7O3, charge -1, mass 223.207; SMILES O=C([O-])c1cccc2c1C(=O)c1ccccc1-2; InChIKey CBEFMGJHEKAMNI-UHFFFAOYSA-M; synonyms 9-fluorenone-1-carboxylate; 9-fluorenone-1-carboxylic acid; 9-oxo-9H-fluorene-1-carboxylate; MetaCyc CPD-15565
TMAMQ (cpd32971): formula C18H18N2O6, charge 0, mass 358.35; SMILES COC1=CC(=C/N=N/C=C2C=C(OC)C(=O)C(OC)=C2)C=C(OC)C1=O; InChIKey RWUDEKRSLZCEOM-FMQUCBEESA-N; synonyms tetramethoxy azobismethylene quinine; MetaCyc CPD-17574; reaction: 2 H2O + 2 TMAMQ => O2 + 2 4-hydroxy-3,5-dimethoxybenzaldehyde azine (rxn40560)
xenovulene A (cpd32972): formula C22H30O4, charge 0, mass 358.477; SMILES C/C1=C\CC(C)(C)/C=C/C[C@@]2(C)OC3=C(O)C(=O)[C@H]4CO[C@H]([C@@H]34)[C@@H]2CC1; InChIKey WDFUVZRTUNQXHC-KVPIFFDFSA-N; MetaCyc CPD-18146
3-cis-hexenoyl coenzyme A (cpd32973): formula C27H40N7O17P3S, charge -4, mass 859.631; SMILES CC/C=C\CC(=O)SCCNC(=O)CCNC(=O)[C@H](O)C(C)(C)COP(=O)([O-])OP(=O)([O-])OC[C@H]1O[C@@H](n2cnc3c(N)ncnc32)[C@H](O)[C@@H]1OP(=O)([O-])[O-]; InChIKey SKDDJNFRAZIJIG-KEOONSNPSA-J; synonyms (3Z)-hexenoyl-CoA; (3Z)-hexenoyl-CoA(4-); (3Z)-hexenoyl-coenzyme A(4-); (Z)-hex-3-enoyl-coenzyme A(4-); 3-cis-hexenoyl-CoA; cis-3-hexenoyl-CoA(4-); cis-3-hexenoyl-coenzyme A(4-); cis-hex-3-enoyl-CoA(4-); MetaCyc CPD-14727; ChEBI 85415; reaction: 3-cis-hexenoyl coenzyme A <=> (2E)-Hexenoyl-CoA (rxn52150)